REN
Type: protein
Organism: Homo sapiens
Identifier: P00797
Protein name: Renin

Curated causal relations that act on it:
1. AGT (Angiotensinogen) up-regulates the activity of REN by binding.
  Evidence (PMID 32201502; Homo sapiens): Renin is an aspartic protease that enzymatically cleaves its substrate angiotensinogen, which is produced by the liver, to form an inactive peptide: angiotensin (Ang)I or Ang (1–10).
2. aliskiren (chemical) down-regulates the activity of REN by chemical inhibition.
  Evidence (PMID 18307734; Homo sapiens): Aliskiren has a low bioavailality (between 2.6 and 5.0%) compensated by its high potency to inhibit renin (IC50: 0.6 nmol/L) and a long plasma half-life (23–36 h)
3. aliskiren fumarate (chemical) down-regulates REN by chemical inhibition.
  Evidence (Other; Homo sapiens; Selleck)
4. WT1 (Wilms tumor protein) represses the expression of REN by transcriptional regulation.
  Evidence (PMID 18496514; Homo sapiens): Here, we show that a splice variant of the Wilms' tumor protein lacking three amino acids WT1(-KTS) suppresses renin gene transcription